A human signalling or metabolic network element (an asterisk marks a variant)

## Definition
ICOSLG -> ICOS -> PI3Kdelta -> PIP3 -> AKT

## Steps
1. ICOSLG activates ICOS.
2. ICOS activates PI3Kdelta (PIK3CD+(PIK3R1, PIK3R2, PIK3R3)).
3. PI3Kdelta leads to PIP3 (Phosphatidylinositol-3, 4, 5-trisphosphate).
4. PIP3 activates AKT (AKT1, AKT2, AKT3).

## Metabolites
- Phosphatidylinositol-3,4,5-trisphosphate (C05981)

## Genes
- ICOSLG; inducible T cell costimulator ligand (GeneID 23308)
- ICOS; inducible T cell costimulator (GeneID 29851)
- PIK3CD; phosphatidylinositol-4,5-bisphosphate 3-kinase catalytic subunit delta (GeneID 5293)
- PIK3R1; phosphoinositide-3-kinase regulatory subunit 1 (GeneID 5295)
- PIK3R2; phosphoinositide-3-kinase regulatory subunit 2 (GeneID 5296)
- PIK3R3; phosphoinositide-3-kinase regulatory subunit 3 (GeneID 8503)
- AKT1; AKT serine/threonine kinase 1 (GeneID 207)
- AKT2; AKT serine/threonine kinase 2 (GeneID 208)
- AKT3; AKT serine/threonine kinase 3 (GeneID 10000)

This network is ICOSLG/ICOS-PI3K signaling pathway.
KEGG network element N01696, Homo sapiens
Type: Reference

## Network maps
- TCR/BCR signaling (nt06537)

## Pathways
- T cell receptor signaling pathway (hsa04660)

## References
- Chen L and Flies DB. Molecular mechanisms of T cell co-stimulation and co-inhibition. Nat Rev Immunol 13:227-42 (2013) doi:10.1038/nri3405
- Buchanan CM et al. For Better or Worse: The Potential for Dose Limiting the On-Target Toxicity of PI 3-Kinase Inhibitors. Biomolecules 9:402 (2019) doi:10.3390/biom9090402
- Wikenheiser DJ and Stumhofer JS. ICOS Co-Stimulation: Friend or Foe? Front Immunol 7:304 (2016) doi:10.3389/fimmu.2016.00304
